Caption: Starch and sucrose pathway analysis. The metabolic pathway was based on the KEGG database. Significantly differentially accumulated metabolites are indicated in bold and red, and the heatmap represents the gene expression levels in the four groups.
Paper: Integrated Analysis of the Transcriptome and Metabolome Revealed Candidate Genes Involved in GA3-Induced Dormancy Release in Leymus chinensis Seeds. Bing Li, et al. Int J Mol Sci. 2021 Apr;22(8):4161. PMC8074249, F8
Pathway figure: Integrated Analysis of the Transcriptome and Metabolome Revealed Candidate Genes Involved in GA3-Induced Dormancy Release in Leymus chinensis Seeds
